Organism: Shewanella pealeana (strain ATCC 700345 / ANG-SQ1)

Sub-pathway: dUMP from dCTP (dUTP route)
Step 2 of 2: Deoxyuridine 5'-triphosphate nucleotidohydrolase, gene dut (Spea_3839), UniProt A8H9B2, EC 3.6.1.23
  dUTP + H2O = dUMP + diphosphate + H(+) [RHEA:10248]
  Cofactors: Mg(2+)
  Evidence for the pathway: by sequence model

Pathway: dUMP biosynthesis (pyrimidine metabolism) in Shewanella pealeana (strain ATCC 700345 / ANG-SQ1).
